ASS1 variants cause citrullinemia

Organism: Homo sapiens
Source: Reactome R-HSA-9956520

Argininosuccinate synthase (ASS1) plays a critical role in the detoxification of ammonia, catalyzing the third step of the urea cycle, the ATP-dependent condensation of citrulline and aspartate to yield argininosuccinate (Diez-Fernandez et al, 2016; Shaheen et al, 1994; Berning et al, 2008). ASS1 is a cytosolic enzyme that is expressed at highest levels in hepatocytes, but is also expressed in the kidney at lower levels.
Mutations in ASS1 cause type 1 citrullinemia (OMIM 215700), an autosomal recessive inborn error of metabolism affecting ~ 1 in 250,000 live births (Posset et al, 2020; reviewed in Quinonez and Lee, 2022). Like other urea cycle disorders (UCDs), citrullinemia is characterized by hyperammonemia. Enzyme deficiency is also associated with high plasma levels of citrulline, glutamine, and orotic acid, with low arginine. Severe cases of citrullinemia result in encephalopathy, characterized by lethargy, vomiting, seizures, coma and death (reviewed in Matsumoto eta al, 2019; Schmitt Ribas et al, 2022; Quinonez and Lee, 2022).
Over 100 distinct disease-causing variants have been cataloged, including missense, nonsense, splice-site, deletions, and frameshift mutations (Diez-Fernandez et al, 2017). While some variants are identified in multiple cases, such as the most common allele G390R, others are private. Missense mutations typically disrupt enzyme folding or active‑site interactions (citrulline/aspartate binding), reducing catalytic activity.
Nonsense, frameshift, or splicing variants can truncate the protein or eliminate key exons, resulting in non-functional or absent enzyme (reviewed in Quinonez and Lee, 2022).
Evidence (PubMed): 27287393, 20301631, 31110235, 34665389, 18473344, 28111830, 8792870, 33288448

Parent pathway: Diseases of the urea cycle

Steps:

Step 1. ASS1 variants don't synthesize arginosuccinate
Failed reaction: it does not take place, and no products form. Normal inputs: L-Asp + L-Citrulline + ATP
Location: cytosol
Defective catalyst: ASS1 variant tetramer:NMRAL1 dimer:NADPH, lacking its normal argininosuccinate synthase activity (EC 6.3.4.5)
Type 1 Citrullinemia (CTLN1) arises due to mutations in the ASS1 gene that encodes argininosuccinate synthase 1. This enzyme normally facilitates the ATP-dependent conversion of citrulline and aspartate to argininosuccinate, a critical step in the detoxification of nitrogen through urea formation.
The clinical features of CTLN1 include vomiting, lethargy, seizures, and potentially coma or death if untreated—particularly in neonates. Milder, later-onset forms may present with episodic symptoms due to partial enzyme activity (reviewed in Matsumoto et al, 2019; Schmitt-Ribas et al, 2022; Quinonez and Lee, 2022).
The following mutations are classified as pathogenic or likely pathogenic by ClinVar, and are listed as candidate or member alleles depending on the extent of their biochemical characterization:
Variants with decreased affinity for aspartate and compromised ASS1 activity:
Candidates:
ASS1 T284I (Engel et al, 2009; Diez-Fernandez et al, 2017)
ASS1 Y359D (Engel et al, 2009; Diez-Fernandez et al, 2017)
Members:
ASS1 T91P (Miller et al, 2014; Diez-Fernandez et al, 2016)
ASS1 A118T (Berning et al, 2008; Diez-Fernandez et al, 2016; Kobayashi et al, 1994)
ASS1 S180N (Kobayashi et al, 1990; Diez-Fernandez et al, 2016)
ASS1 R272C (Diez-Fernandez et al, 2016)
ASS1 R272H (Diez-Fernandez et al, 2016)
ASS1 R272L (Diez-Fernandez et al, 2016)
ASS1 R265C (Berning et al, 2008; Engel et al, 2009; Kimani et al, 2015; Diez-Fernandez et al, 2017)
Variants with decreased thermal stability and compromised ASS1 activity:
Candidates:
ASS1 V263M (Haberle et al, 2003; Berning et al, 2008)
ASS1 M302V (Berning 2008; Diez-Fernandez et al, 2017)
Members:
ASS1 T119I (Vilaseca et al, 2001; Diez-Fernandez et al, 2016)
ASS1 D124N (Kleijer et al, 2006; Diez-Fernandez et al, 2016)
ASS1 R127Q (Haberle et al, 2003; Engel et al, 2009; Diez-Fernandez et al, 2016)
ASS1 R157C (Gao et al, 2003; Miller et al, 2014; Diez-Fernandez et al, 2016)
ASS1 R157H (Kleijer et al, 2006; Kobayashi et al, 1990; Diez-Fernandez et al, 2016)
ASS1 S180I (Miller 2014; Diez-Fernandez et al, 2016)
ASS1 E191Q (Engel et al, 2009; Diez-Fernandez et al, 2016)
Other variants
Candidates:
ASS1 G14S (Kobayashi et al, 1990; Haberle et al, 2003)
ASS1 S18L (Kobayashi et al, 1991)
ASS1 R86C (Kobayashi et al, 1991)
ASS1 W179R (Haberle et al, 2002)
ASS1 R279* (Li et al, 2001)
ASS1 R304W (Kobayashi et al, 1990)
ASS1 K310Q (Whelan et al, 1976; Potter et al, 2004)
ASS1 G324S (Kobayashi et al, 1990)
ASS1 G362V (Haberle et al, 2002)
ASS1 G390R (Kobayashi et al, 1990)
Where:
  L-Asp = L-aspartate(1-)
  L-Citrulline = L-citrulline zwitterion
  ASS1 variant tetramer:NMRAL1 dimer:NADPH = complex of NMRAL1 dimer:NADPH, ASS1 variant tetramer
  NMRAL1 dimer:NADPH = complex of NADPH, 2 NMRAL1
  ASS1 variant tetramer = complex of 4 ASS1 variants
  ASS1 variants = any of ASS1 variants with altered thermal stability and compromised arginosuccinate synthase activity, ASS1 variants with decreased affinity for aspartate and compromised arginosuccinate synthase activity, other ASS1 variants
  ASS1 variants with altered thermal stability and compromised arginosuccinate synthase activity = any of ASS1 T119I, ASS1 D124N, ASS1 R127Q, ASS1 R157C, ASS1 R157H, ASS1 S180I, ASS1 E191Q, ASS1 V263M, ASS1 M302V
  ASS1 variants with decreased affinity for aspartate and compromised arginosuccinate synthase activity = any of ASS1 T91P, ASS1 A118T, ASS1 S180N, ASS1 R272C, ASS1 R272H, ASS1 R272L, ASS1 R265C, ASS1 T284I, ASS1 Y359D
  other ASS1 variants = any of ASS1 G14S, ASS1 S18L, ASS1 R86C, ASS1 W179R, ASS1 R279*, ASS1 R304W, ASS1 K310Q, ASS1 G324S, ASS1 G362V, ASS1 G390R
Evidence (PubMed): 934749, 11571557, 24889030, 34665389, 25179242, 12815590, 1943692, 19006241, 28111830, 18473344, 11941481, 15266621, 31110235, 20301631, 11708871, 14680976, 2358466, 16475226

Members (2): ASS1, NMRAL1